LINC01783 (Homo sapiens): relations recorded in Comparative Toxicogenomics Database

LINC01783 is affected by valproic acid [PMID 29154799].